Organism: Homo sapiens
EC: 1.2.1.36
Location: Cytoplasm
General function: Involved in oxidoreductase activity
Specific function: Recognizes as substrates free retinal and cellular retinol-binding protein-bound retinal. Does metabolize octanal and decanal but does not metabolize citral, benzaldehyde, acetaldehyde and propanal efficiently (By similarity).
Domains: Aldedh (PF00171)

Reactions
reaction R02123 (experimental data)
reaction R08385 (experimental data)

Associated metabolites
NAD; NADH; Octanal; Propanal; FAD; Retinal; all-trans-Retinoic acid; Water; 9-cis-Retinoic acid; 9-cis-Retinal; Decanal; 13-cis-Retinoic acid; Hydrogen Ion

Pathways
Retinol metabolism (map00830); Retinol Metabolism (SMP00074); Vitamin A Deficiency (SMP00336)

Gene Ontology
Biological process: response to estradiol stimulus; anterior/posterior pattern specification; 9-cis-retinoic acid biosynthetic process; proximal/distal pattern formation; regulation of endothelial cell proliferation; retinal metabolic process; response to cytokine stimulus; blood vessel development; response to vitamin A; retinoic acid metabolic process; retinol metabolic process; positive regulation of apoptotic process; embryonic digestive tract development; positive regulation of cell proliferation; lung development; positive regulation of gene expression; pituitary gland development; pancreas development; neuron differentiation; neural tube development; neural crest cell development; negative regulation of cell proliferation; morphogenesis of embryonic epithelium; midgut development; retinoic acid receptor signaling pathway; kidney development; hindbrain development; heart morphogenesis; face development; embryonic forelimb morphogenesis; embryonic camera-type eye development; determination of bilateral symmetry; cellular response to retinoic acid; vitamin A metabolic process; ureter maturation; liver development
Cellular component: nucleus; cytosol; cytoplasm
Function: catalytic activity; oxidoreductase activity
Molecular function: 3-chloroallyl aldehyde dehydrogenase activity; retinal dehydrogenase activity; retinal binding
Process: metabolic process; oxidation reduction

References
PMID 14702039, PMID 15489334, PMID 17974005, PMID 9819382

Protein: Retinal dehydrogenase 2 (gene ALDH1A2, UniProt O94788, HMDBP00205, locus 15q21.3); also called Aldehyde dehydrogenase family 1 member A2, RALDH 2, RALDH(II), RalDH2, Retinaldehyde-specific dehydrogenase type 2